eugenol, zinc oxide dental cavity lining
Homo sapiens, Comparative Toxicogenomics Database, MeSH C028995

Eugenol, zinc oxide dental cavity lining results in increased expression of mRNA:
- FOS, JUN (PMID 11774303)
- PTGS2 (PMID 12615477)

Eugenol, zinc oxide dental cavity lining results in increased expression of protein:
- IL2 (PMID 15685608)
- PTGS2 (PMID 12615477)

Interactions in context:
- Acetylcysteine inhibits the reaction [[Formaldehyde co-treated with eugenol, zinc oxide dental cavity lining] results in increased expression of PTGS2 mRNA] (PMID 15934011)
- [Formaldehyde co-treated with eugenol, zinc oxide dental cavity lining] results in increased expression of PTGS2 mRNA (PMID 15934011)
